# BJORN_6H_14/20C-PFDR_DIFF

Organism: Arabidopsis thaliana
Source: PlantGSEA

Significant changes after 6 h at 14 °C when compared to the 20 °C controls (PFDR   0.01 in the LIMMA test) (Table 1 PubmedID:18088337)

Genes (98):
- AAE7 (acyl-activating enzyme 7)
- ABCI21 (P-loop containing nucleoside triphosphate hydrolases superfamily protein)
- ABIL4 (ABL interactor-like protein 4)
- ACA1
- ASE2 (GLN phosphoribosyl pyrophosphate amidotransferase 2)
- AT1G03250 (R3H domain protein)
- AT1G04350 (2-oxoglutarate (2OG) and Fe(II)-dependent oxygenase superfamily protein)
- AT1G14580 (C2H2-like zinc finger protein)
- AT1G15740 (Leucine-rich repeat family protein)
- AT1G19660 (Wound-responsive family protein)
- AT1G23390 (Kelch repeat-containing F-box family protein)
- AT1G49010 (Duplicated homeodomain-like superfamily protein)
- AT1G60590 (Pectin lyase-like superfamily protein)
- AT2G03310 (uncharacterized protein)
- AT2G16890 (UDP-Glycosyltransferase superfamily protein)
- AT2G34620 (Mitochondrial transcription termination factor family protein)
- AT2G42690 (alpha/beta-Hydrolases superfamily protein)
- AT2G46550 (uncharacterized protein)
- AT3G06070 (uncharacterized protein)
- AT3G07310 (phosphoserine aminotransferase, putative (DUF760))
- AT3G09050 (8-amino-7-oxononanoate synthase)
- AT3G11590 (golgin family A protein)
- AT3G13150 (Tetratricopeptide repeat (TPR)-like superfamily protein)
- AT3G14890 (phosphoesterase)
- AT3G24190 (Protein kinase superfamily protein)
- AT3G26510 (Octicosapeptide/Phox/Bem1p family protein)
- AT3G45850 (P-loop containing nucleoside triphosphate hydrolases superfamily protein)
- AT3G47560 (alpha/beta-Hydrolases superfamily protein)
- AT3G52070 (RNA/RNP complex-1-interacting phosphatase)
- AT3G54400 (Eukaryotic aspartyl protease family protein)
- AT4G14270 (polyadenylate-binding protein interacting protein)
- AT4G15545 (PH-response transcription factor)
- AT4G18070 (suppressor)
- AT4G19530 (disease resistance protein (TIR-NBS-LRR class) family)
- AT4G27450 (aluminum induced protein with YGL and LRDR motifs)
- AT4G28080 (Tetratricopeptide repeat (TPR)-like superfamily protein)
- AT4G33666 (uncharacterized protein)
- AT4G33670 (NAD(P)-linked oxidoreductase superfamily protein)
- AT5G10910 (mraW methylase family protein)
- AT5G18140 (Chaperone DnaJ-domain superfamily protein)
- AT5G22920 (CHY-type/CTCHY-type/RING-type Zinc finger protein)
- AT5G44680 (DNA glycosylase superfamily protein)
- AT5G47455 (uncharacterized protein)
- AT5G52780 (transmembrane protein, putative (DUF3464))
- AT5G52820 (WD-40 repeat family protein / notchless protein)
- AT5G63120 (P-loop containing nucleoside triphosphate hydrolases superfamily protein)
- AT5G64420 (DNA polymerase V family)
- ATG8E (AUTOPHAGY 8E)
- ATSPS4F (Sucrose-phosphate synthase family protein)
- BTI1 (VIRB2-interacting protein 1)
- CH1 (Pheophorbide a oxygenase family protein with Rieske 2Fe-2S domain-containing protein)
- CHUP1 (Hydroxyproline-rich glycoprotein family protein)
- COR15A (cold-regulated 15a)
- CP12-2 (CP12 domain-containing protein 2)
- CP5 (Polyketide cyclase/dehydrase and lipid transport superfamily protein)
- CRF10 (Integrase-type DNA-binding superfamily protein)
- CYP71B28 (cytochrome P450, family 71, subfamily B, polypeptide 28)
- DBP1 (DNA-binding protein phosphatase 1)
- DIN10 (Raffinose synthase family protein)
- DRL1
- eIF6A (Translation initiation factor IF6)
- ELIP1 (Chlorophyll A-B binding family protein)
- FBA5 (Aldolase superfamily protein)
- FBA7 (Aldolase superfamily protein)
- FTSH11 (FTSH protease 11)
- G6PD1 (glucose-6-phosphate dehydrogenase 1)
- GR1
- HPR (hydroxypyruvate reductase)
- iPGAM1 (Phosphoglycerate mutase, 2,3-bisphosphoglycerate-independent)
- LEA14 (Late embryogenesis abundant protein)
- LNG2 (longifolia2)
- LTI30 (dehydrin family protein)
- NAS3 (nicotianamine synthase 3)
- NdhS (NAD(P)H-quinone oxidoreductase subunit S)
- NdhT (Chaperone DnaJ-domain superfamily protein)
- NIMIN-3 (NIM1-interacting 3)
- NMD3 (nonsense-mediated mRNA decay NMD3 family protein)
- NRT2.7 (high affinity nitrate transporter 2.7)
- PAP3 (purple acid phosphatase 3)
- PGRL1B (PGR5-like B)
- PID (Protein kinase superfamily protein)
- PLC4 (phosphatidylinositol-speciwc phospholipase C4)
- PnsB3 (NDH-dependent cyclic electron flow 1)
- PTAC13 (plastid transcriptionally active 13)
- RPP13 (NB-ARC domain-containing disease resistance protein)
- SAT32 (interferon-related developmental regulator family protein / IFRD protein family)
- SERAT2;2 (serine acetyltransferase 2;2)
- SERPIN1 (Serine protease inhibitor (SERPIN) family protein)
- SIG2 (RNApolymerase sigma subunit 2)
- SIG4 (sigma factor 4)
- SQP1 (FAD/NAD(P)-binding oxidoreductase family protein)
- TAG1 (membrane bound O-acyl transferase (MBOAT) family protein)
- TRM6 (serine-rich adhesin for platelets-like protein)
- TT4 (Chalcone and stilbene synthase family protein)
- UBC5 (ubiquitin-conjugating enzyme 5)
- UBC6 (ubiquitin-conjugating enzyme 6)
- UGT78D2 (UDP-glucosyl transferase 78D2)
- WNK6 (with no lysine (K) kinase 6)

Collection: Literature
